gypenoside LXXV
Rattus norvegicus, Comparative Toxicogenomics Database, MeSH C000719168

Interactions in context:
- 2-chloro-5-nitrobenzanilide inhibits the reaction [gypenoside LXXV binds to and results in increased activity of PPARG protein] (PMID 35192202)
- gypenoside LXXV binds to and results in increased activity of PPARG protein (PMID 35192202)

Effects on cell and tissue processes:
- 2-chloro-5-nitrobenzanilide inhibits the reaction [[gypenoside LXXV results in increased positive regulation of glucose import] which results in increased uptake of Deoxyglucose], in Cerebral Cortex, Neurons, Cells, Cultured (PMID 35192202)
- [gypenoside LXXV results in increased positive regulation of glucose import] which results in increased uptake of Deoxyglucose, in Cerebral Cortex, Neurons, Cells, Cultured (PMID 35192202)
